Gentisic acid attenuates cardiac hypertrophy and fibrosis through downregulation of the ERK1/2 pathway
Gentisic acid attenuates pressure overload‐induced cardiac hypertrophy and fibrosis in mice through inhibition of the ERK1/2 pathway. Simei Sun, et al. J Cell Mol Med. 2018 Dec;22(12):5964-5977. PMC6237595, Figure 8

Gentisic acid attenuates cardiac hypertrophy and fibrosis through downregulation of the ERK1/2 pathway. Pressure overload, such as transverse aortic constriction (TAC), activates the ERK1/2 signalling pathway in the heart. Given TAC stimulation, in addition to the increase in GATA4 or Sp1 expression, atrial natriuretic peptide (ANP) and brain natriuretic peptide (BNP) expression are also elevated. In the cardiac hypertrophy mouse model, gentisic acid administration ameliorates cardiac hypertrophy and fibrosis through suppressed activation of ERK1/2 and downregulation of Sp1 or GATA4

Candidate Homo sapiens genes, from OCR of the figure and alias matching: MAPK1, MAPK10, MAPK11, MAPK14, MAPK3, GATA4, MAPK9, NPPA, MAPK8, MAPK12, SP1, MAPK13
